Ligand: RTN4
Organism: Homo sapiens
Protein name: Reticulon-4

Receptors in cell-cell communication lists:
1. RTN4R (Reticulon-4 receptor): listed by Baccin 2019 (via LIANA), CellTalkDB, ConnectomeDB2025, EMBRACE (via LIANA), HPMR (via LIANA), LIANA consensus, LRdb, NicheNet v1, NicheNet v2, OmniPath ligrecextra, Ramilowski 2015, connectomeDB2020, iTALK; plasma membrane ligand; literature supported; stimulation; PMID 11201742, 15694322
2. CNTNAP1 (Contactin-associated protein 1): listed by Baccin 2019 (via LIANA), CellTalkDB, ConnectomeDB2025, EMBRACE (via LIANA), LIANA consensus, LRdb, NicheNet v1, NicheNet v2, OmniPath ligrecextra, Ramilowski 2015, connectomeDB2020, iTALK; plasma membrane ligand; literature supported; predicted; PMID 14592966
3. LINGO1 (Leucine-rich repeat and immunoglobulin-like domain-containing nogo receptor-interacting protein 1): listed by Baccin 2019 (via LIANA), CellTalkDB, ConnectomeDB2025, EMBRACE (via LIANA), LIANA consensus, LRdb, NicheNet v1, NicheNet v2, OmniPath ligrecextra, Ramilowski 2015, connectomeDB2020, iTALK; plasma membrane ligand; literature supported; stimulation; PMID 15694322, 15694321
4. TNFRSF19 (Tumor necrosis factor receptor superfamily member 19): listed by Baccin 2019 (via LIANA), CellTalkDB, ConnectomeDB2025, EMBRACE (via LIANA), LIANA consensus, LRdb, NicheNet v1, NicheNet v2, OmniPath ligrecextra, Ramilowski 2015, connectomeDB2020, iTALK; plasma membrane ligand; literature supported; stimulation; PMID 15694322
5. RTN4RL1 (Reticulon-4 receptor-like 1): listed by Baccin 2019 (via LIANA), CellTalkDB, ConnectomeDB2025, EMBRACE (via LIANA), LIANA consensus, LRdb, OmniPath ligrecextra, Ramilowski 2015, connectomeDB2020, iTALK; plasma membrane ligand; putative; PMID 32196115, 22133682
6. NGFR (Tumor necrosis factor receptor superfamily member 16): listed by CellTalkDB, EMBRACE (via LIANA), LIANA consensus, LRdb, NicheNet v1, NicheNet v2, OmniPath ligrecextra, Ramilowski 2015, iTALK; putative; predicted; PMID 32196115
7. GJB2 (Gap junction beta-2 protein): listed by CellTalkDB, EMBRACE (via LIANA), LIANA consensus, LRdb, NicheNet v2, OmniPath ligrecextra, Ramilowski 2015, iTALK; putative; PMID 32196115
8. S1PR2 (Sphingosine 1-phosphate receptor 2): listed by ConnectomeDB2025, LIANA consensus, NicheNet v2, connectomeDB2020; plasma membrane ligand; inferred from the human pair; PMID 24453941
9. CNTN1 (Contactin-1): listed by NicheNet v1, NicheNet v2; predicted
10. CD44 (CD44 antigen): listed by NicheNet v1; predicted
11. CD99 (CD99 antigen): listed by NicheNet v1; predicted
12. CNTN1+CNTNAP1: listed by Cellinker (via LIANA)
13. EPHA2 (Ephrin type-A receptor 2): listed by NicheNet v1; predicted
14. EPHA7 (Ephrin type-A receptor 7): listed by NicheNet v1; predicted
15. FZD6 (Frizzled-6): listed by NicheNet v1; predicted
16. NTRK1 (High affinity nerve growth factor receptor): listed by NicheNet v1; predicted
17. ROR2 (Tyrosine-protein kinase transmembrane receptor ROR2): listed by NicheNet v1; predicted